Caption: Hypothetical model showing the integration of the Pto kinase with other known signaling intermediates in the oxidative burst signal transduction pathways. See text for details and references. Plase A, phospholipase A; Plase C, phospholipase C; oxidase subunits include p47, p67, gp91, and p22.
Paper: The Pto kinase mediates a signaling pathway leading to the  oxidative burst in tomato. Sreeganga Chandra, et al. Proc Natl Acad Sci U S A. 1996 Nov 12;93(23):13393-13397. PMC24104, F5
Pathway figure: Hypothetical model showing the integration of the  Pto kinase with other known signaling intermediates in the oxidative  burst signal transduction pathways
